diphenolic acid
Danio rerio, Comparative Toxicogenomics Database, MeSH C000622346

Interactions in context:
- diphenolic acid binds to and results in increased activity of ESR1 protein (PMID 33049310)
- diphenolic acid binds to and results in increased activity of ESR2A protein (PMID 33049310)
- diphenolic acid binds to and results in increased activity of ESR2B protein (PMID 33049310)
